penicillin breakdown in Escherichia coli str. K-12 substr. DH10B
Subsystem of iECDH10B_1368, a genome-scale metabolic model of Escherichia coli str. K-12 substr. DH10B. It holds 2 reactions and 4 genes.

- 6 Aminopenicillanic acid [extracellular space] <-> 6 Aminopenicillanic acid [periplasm]. 6 aminopenicillanic acid transport via outer membrane porin, encoded by phoE or ompF or ompN or ompC. MetaNetX MNXR95094.
- Penicillin G [extracellular space] <-> Penicillin G [periplasm]. Penicillin transport via outer membrane porin, encoded by phoE or ompF or ompN or ompC. MetaNetX MNXR102484.